Pathway: L-threonine degradation via oxydo-reductase pathway
Organism: Burkholderia mallei (strain NCTC 10247)

Class: Amino-acid degradation

Sub-pathway: glycine from L-threonine
Step 1 of 2: L-threonine 3-dehydrogenase, gene tdh (BMA10247_A0007), UniProt A3MAC8, EC 1.1.1.103
  L-threonine + NAD(+) = (2S)-2-amino-3-oxobutanoate + NADH + H(+) [RHEA:13161]
  Cofactors: Zn(2+)
  Location: Cytoplasm
  Function: Catalyzes the NAD(+)-dependent oxidation of L-threonine to 2-amino-3-ketobutyrate.
  Evidence for the pathway: by sequence model
